EC 3.1.3.48: protein-tyrosine-phosphatase (BRENDA) (part 12 of 26)
Reaction: [a protein]-tyrosine phosphate + H2O = [a protein]-tyrosine + phosphate
kcat/KM in Homo sapiens: 0.26 mM-1 s-1 for 4-nitrophenyl phosphate (pH 7.0, 22°C, mutant F183C) [Zhang 2008c]; 0.53 mM-1 s-1 for 4-nitrophenyl phosphate (pH 7.0, 22°C, mutant P186C/E187C) [Zhang 2008c]; 1.3 mM-1 s-1 for 4-nitrophenyl phosphate (pH 7.0, 22°C, mutant E187C) [Zhang 2008c]; 1.5 mM-1 s-1 for 4-nitrophenyl phosphate (pH 7.0, 22°C, mutant P186C) [Zhang 2008c]; 1.5 mM-1 s-1 for 4-nitrophenyl phosphate (pH 7.0, 22°C, mutant V185C) [Zhang 2008c]; 1.7 mM-1 s-1 for 4-nitrophenyl phosphate (pH 7.0, 22°C, mutant P181C/P186C) [Zhang 2008c]; 2.1 mM-1 s-1 for 4-nitrophenyl phosphate (pH 7.0, 22°C, wild-type enzyme) [Zhang 2008c]; 2.4 mM-1 s-1 for 4-nitrophenyl phosphate (pH 7.0, 22°C, mutant E187C/S188C) [Zhang 2008c]; 3.4 mM-1 s-1 for 4-nitrophenyl phosphate (pH 7.0, 22°C, mutant G184C) [Zhang 2008c]; 7.6 mM-1 s-1 for 4-nitrophenyl phosphate (pH 7.0, 22°C, mutant P181C/E187C) [Zhang 2008c]; 18 mM-1 s-1 for 4-nitrophenyl phosphate (pH 7.0, 22°C, mutant P181C) [Zhang 2008c]; 0.024 mM-1 s-1 for 4-nitrophenyl phosphate (pH 5.5, 25°C) [Brandao 2010]; 0.0022 mM-1 s-1 for WRKRFpYDWEF (pH 7.4, temperature not specified in the publication, SHP-1) [Ren 2011]; 0.0023 mM-1 s-1 for WRKRFpYDWEF (pH 7.4, temperature not specified in the publication, SHP-2) [Ren 2011]; 0.013 mM-1 s-1 for SASASpYSASA (pH 7.4, temperature not specified in the publication, SHP-1) [Ren 2011]; 0.018 mM-1 s-1 for SASASpYSASA (pH 7.4, temperature not specified in the publication, SHP-2) [Ren 2011]; 0.19 mM-1 s-1 for SASASpYDWEF (pH 7.4, temperature not specified in the publication, SHP-2) [Ren 2011]; 0.25 mM-1 s-1 for SASASpYDWEF (pH 7.4, temperature not specified in the publication, SHP-1) [Ren 2011]; 0.28 mM-1 s-1 for WDEDFpYRWKF (pH 7.4, temperature not specified in the publication, SHP-1) [Ren 2011]; 0.34 mM-1 s-1 for AKFEDTpYAA (pH 7.4, temperature not specified in the publication, SHP-1) [Ren 2011]; 0.34 mM-1 s-1 for WDEDFpYRWKF (pH 7.4, temperature not specified in the publication, SHP-2) [Ren 2011]; 0.48 mM-1 s-1 for EIFDFpYAA (pH 7.4, temperature not specified in the publication, SHP-2) [Ren 2011]; 0.53 mM-1 s-1 for WAGDDpYAA (pH 7.4, temperature not specified in the publication, SHP-2) [Ren 2011]; 0.58 mM-1 s-1 for AWSpYADpYAA (pH 7.4, temperature not specified in the publication, SHP-1) [Ren 2011]; 0.7 mM-1 s-1 for WDEDFpYSASA (pH 7.4, temperature not specified in the publication, SHP-1) [Ren 2011]; 0.75 mM-1 s-1 for FYDIDpYAA (pH 7.4, temperature not specified in the publication, SHP-2) [Ren 2011]
kcat/KM in Homo sapiens: 0.77 mM-1 s-1 for FDIDIpYAA (pH 7.4, temperature not specified in the publication, SHP-2) [Ren 2011]; 0.82 mM-1 s-1 for ADEDFpYAA (pH 7.4, temperature not specified in the publication, SHP-2) [Ren 2011]; 1 mM-1 s-1 for FDEDFpYAA (pH 7.4, temperature not specified in the publication, SHP-2) [Ren 2011]; 1.1 mM-1 s-1 for WDEDFpYSASA (pH 7.4, temperature not specified in the publication, SHP-2) [Ren 2011]; 1.1 mM-1 s-1 for WDEDFpYAA (pH 7.4, temperature not specified in the publication, SHP-2) [Ren 2011]; 1.1 mM-1 s-1 for DAEDFpYAA (pH 7.4, temperature not specified in the publication, SHP-2) [Ren 2011]; 1.2 mM-1 s-1 for EIFDFpYAA (pH 7.4, temperature not specified in the publication, SHP-1) [Ren 2011]; 1.3 mM-1 s-1 for WAGDDpYAA (pH 7.4, temperature not specified in the publication, SHP-1) [Ren 2011]; 1.6 mM-1 s-1 for DFEDFpYAA (pH 7.4, temperature not specified in the publication, SHP-2) [Ren 2011]; 1.7 mM-1 s-1 for DWEDFpYAA (pH 7.4, temperature not specified in the publication, SHP-2) [Ren 2011]; 1.9 mM-1 s-1 for AYTEpYTpYAA (pH 7.4, temperature not specified in the publication, SHP-1) [Ren 2011]; 2.4 mM-1 s-1 for FYDIDpYAA (pH 7.4, temperature not specified in the publication, SHP-1) [Ren 2011]; 2.5 mM-1 s-1 for FDIDIpYAA (pH 7.4, temperature not specified in the publication, SHP-1) [Ren 2011]; 3.3 mM-1 s-1 for AVWEFpYpYAA (pH 7.4, temperature not specified in the publication, SHP-1) [Ren 2011]; 6.8 mM-1 s-1 for WDEDFpYDWEF (pH 7.4, temperature not specified in the publication, SHP-2) [Ren 2011]; 7.7 mM-1 s-1 for TSTEPQpYQPGENL (pH 7.4, temperature not specified in the publication, RPTPalpha) [Ren 2011]; 9.1 mM-1 s-1 for TATEPQpYQPGEN (pH 7.4, temperature not specified in the publication, RPTPalpha) [Ren 2011]; 11 mM-1 s-1 for LIEDNEpYTARQGA (pH 7.4, temperature not specified in the publication, RPTPalpha) [Ren 2011]; 12 mM-1 s-1 for AAAAApYRHRR (pH 7.4, temperature not specified in the publication, RPTPalpha) [Ren 2011]; 13 mM-1 s-1 for ASSDDpYAA (pH 7.4, temperature not specified in the publication, RPTPalpha) [Ren 2011]; 19 mM-1 s-1 for EADTApYAA (pH 7.4, temperature not specified in the publication, RPTPalpha) [Ren 2011]; 23 mM-1 s-1 for WDEDFpYDWEF (pH 7.4, temperature not specified in the publication, SHP-1) [Ren 2011]; 39 mM-1 s-1 for AAAAApYEEVH (pH 7.4, temperature not specified in the publication, RPTPalpha) [Ren 2011]; 41 mM-1 s-1 for RRISTpYAA (pH 7.4, temperature not specified in the publication, RPTPalpha) [Ren 2011]; 43 mM-1 s-1 for SASASpYSASA (pH 7.4, temperature not specified in the publication, RPTPalpha) [Ren 2011]
kcat/KM in Homo sapiens: 69 mM-1 s-1 for WDEDFpYSASA (pH 7.4, temperature not specified in the publication, RPTPalpha) [Ren 2011]; 81 mM-1 s-1 for ARKRIpYAA (pH 7.4, temperature not specified in the publication, RPTPalpha) [Ren 2011]; 0.00005 mM-1 s-1 for Ac-AAAApYAAAA-NH2 (pH 7.0, 25°C) [Yu 2011]; 0.0003 mM-1 s-1 for Ac-AAAQpYAAAA-NH2 (pH 7.0, 25°C) [Yu 2011]; 0.0006 mM-1 s-1 for Ac-TEPQpYQPGE-NH2 (pH 7.0, 25°C) [Yu 2011]; 0.0016 mM-1 s-1 for Ac-AAAEpYAAAA-NH2 (pH 7.0, 25°C) [Yu 2011]; 0.0062 mM-1 s-1 for Ac-ENDEpYTARE-NH2 (pH 7.0, 25°C) [Yu 2011]; 0.021 mM-1 s-1 for Ac-YGYEpYDDEY-NH2 (pH 7.0, 25°C) [Yu 2011]; 0.04 mM-1 s-1 for Ac-DGEEpYDDPF-NH2 (pH 7.0, 25°C) [Yu 2011]; 0.046 mM-1 s-1 for Ac-YGEEpYDDLY-NH2 (pH 7.0, 25°C) [Yu 2011]; 25.81 mM-1 s-1 for RKGSGD-pY-MPMSPK (pH 6.4, 25°C, recombinant PTPepsilon D1 domain, substrate is a IRS1 peptide) [Lountos 2018]; 26.05 mM-1 s-1 for PQDKEY-pY-KVKEPG (pH 6.4, 25°C, recombinant PTPepsilon D1 domain, substrate is a JAK2 peptide) [Lountos 2018]; 28.35 mM-1 s-1 for PGSAAP-pY-LKTKFI (pH 6.4, 25°C, recombinant PTPepsilon D1 domain, substrate is a STAT3 peptide) [Lountos 2018]; 0.0009 mM-1 s-1 for bis(4-nitrophenyl) phosphate (pH 7.3, 22°C, recombinant enzyme) [Srinivasan 2016]; 0.042 mM-1 s-1 for 4-nitrophenyl phosphate (pH 7.3, 22°C, recombinant enzyme) [Srinivasan 2016]; 0.199 mM-1 s-1 for 4-nitrophenyl phosphate (pH 7.3, 22°C, recombinant enzyme) [Srinivasan 2016]; 0.00052 mM-1 s-1 for PLQR(pY)SEDP (recombinant mutant S39E, pH and temperature not specified in the publication) [Li 2018]; 0.00112 mM-1 s-1 for ENPE(pY)LGLD (recombinant mutant S39E, pH and temperature not specified in the publication) [Li 2018]; 0.00115 mM-1 s-1 for ENPE(pY)LTPQ (recombinant mutant S39E, pH and temperature not specified in the publication) [Li 2018]; 0.00137 mM-1 s-1 for PLQR(pY)SEDP (recombinant mutant S19A, pH and temperature not specified in the publication) [Li 2018]; 0.00139 mM-1 s-1 for PLQR(pY)SEDP (recombinant mutant S19E, pH and temperature not specified in the publication) [Li 2018]; 0.00142 mM-1 s-1 for PLQR(pY)SEDP (recombinant wild-type enzyme, pH and temperature not specified in the publication) [Li 2018]; 0.00187 mM-1 s-1 for FDNL(pY)2WDQD (recombinant mutant S39E, pH and temperature not specified in the publication) [Li 2018]; 0.00255 mM-1 s-1 for ENPE(pY)LGLD (recombinant mutant S19A, pH and temperature not specified in the publication) [Li 2018]; 0.00257 mM-1 s-1 for ENPE(pY)LTPQ (recombinant mutant S19E, pH and temperature not specified in the publication) [Li 2018]
kcat/KM in Homo sapiens: 0.00259 mM-1 s-1 for ENPE(pY)LGLD (recombinant mutant S19E, pH and temperature not specified in the publication) [Li 2018]; 0.00262 mM-1 s-1 for ENPE(pY)LTPQ (recombinant wild-type enzyme, pH and temperature not specified in the publication) [Li 2018]; 0.00269 mM-1 s-1 for ENPE(pY)LGLD (recombinant wild-type enzyme, pH and temperature not specified in the publication) [Li 2018]; 0.00271 mM-1 s-1 for ENPE(pY)LTPQ (recombinant mutant S19A, pH and temperature not specified in the publication) [Li 2018]; 0.00389 mM-1 s-1 for FDNL(pY)2WDQD (recombinant mutant S19A, pH and temperature not specified in the publication) [Li 2018]; 0.00393 mM-1 s-1 for FDNL(pY)2WDQD (recombinant mutant S19E, pH and temperature not specified in the publication) [Li 2018]; 0.00397 mM-1 s-1 for FDNL(pY)2WDQD (recombinant wild-type enzyme, pH and temperature not specified in the publication) [Li 2018]; 0.452 mM-1 s-1 for 4-nitrophenyl phosphate (recombinant mutant S39E, pH and temperature not specified in the publication) [Li 2018]; 0.51 mM-1 s-1 for 4-nitrophenyl phosphate (recombinant mutant S19A, pH and temperature not specified in the publication) [Li 2018]; 0.52 mM-1 s-1 for 4-nitrophenyl phosphate (recombinant wild-type enzyme, pH and temperature not specified in the publication) [Li 2018]; 0.532 mM-1 s-1 for 4-nitrophenyl phosphate (recombinant mutant S19E, pH and temperature not specified in the publication) [Li 2018]; 395 mM-1 s-1 for [Eps15 peptide846-854]-tyrosine phosphate (recombinant wild-type enzyme, pH and temperature not specified in the publication) [Chen 2015]; 623.3 mM-1 s-1 for [Eps15 peptide846-854 P850V]-tyrosine phosphate (recombinant wild-type enzyme, pH and temperature not specified in the publication) [Chen 2015]
Specific activity in Homo sapiens: 6.6 µmol/min/mg (substrate bovine serum albumin, calculated as micromol phosphate released per min) [Roome 1988]; 19.7 µmol/min/mg (cytoplasmic enzyme) [Tonks 1988b]; 42.7 µmol/min/mg (membrane-bound enzyme) [Tonks 1988b]; 106 µmol/min/mg (substrate 4-nitrophenyl phosphate) [Waheed 1988]; 16 µmol/min/mg [Pei 1993]; regulation of enzyme by redox mechanism, overview [Raugei 2002]; 32300 µmol/min/mg (pH 5.0) [Qi 2002]; continuous and highly specific assay method based on substrate 6,8-difluoro-4-methylumbiliferyl phosphate [Welte 2005]; 15700 µmol/min/mg (purified recombinant catalytic domain, pH 7.0, 37°C, substrate 4-nitrophenyl phosphate) [Jiang 2015]
Function in Homo sapiens: physiological function (protein tyrosine phosphatases are crucial elements in eukaryotic signal transduction) [Forghieri 2009]; physiological function (SHP-1 is important in the negative regulation of JAK/STAT signaling and is often silenced by methylation in leukemias and lymphomas) [Ahn 2008]; malfunction (PTPB1 is involved in type II diabetes) [Fang 2008]; physiological function (isozyme p52shc plays an essential role in mediating IGF-I activation of MAP kinases in smooth muscle cells, involving also protein tyrosine phosphatase-2, while isozyme p66shc inhibits IGF-I signal transduction, overview. p66shc functions to negatively regulate the formation of a signaling complex that is required for p52shc activation in response to IGF-I, thus leading to attenuation of IGF-I-stimulated cell proliferation and migration) [Xi 2008]; malfunction (PTPs are integral components of key cell survival pathways, and are responsible for their inactivation, while PTP inhibition is are often associated with enhanced cell proliferation, overview. PTP inhibition in the presence of certain types of DNA damage may lead to increased genomic instability, via bypass of cell cycle checkpoints) [Bae 2009]; physiological function (PTPs are integral components of key cell survival pathways, and are responsible for their inactivation, while PTP inhibition is are often associated with enhanced cell proliferation, overview) [Bae 2009]; physiological function (SHP-1 is involved in the PI3K-AKT pathway interacting with PI3K and regulating its activity and p110 catalytic subunit phosphorylation) [Rodriguez-Ubreva 2010]; malfunction (PTPRZ1 is implicated in glioblastoma pathogenesis) [Wang 2010]; CRC cells homozygous for a paxillin Y88F knock-in mutant exhibit significantly reduced cell migration and impaired anchorage-independent growth, and they fail to form xenograft tumors in nude mice, and have decreased phosphorylation of p130CAS, SHP2, and AKT [Zhao 2010]; physiological function (PTPRT is involved in important signaling pathway that plays a critical role in colorectal tumorigenesis, overview) [Zhao 2010]; malfunction (the Cowden syndrome-associated G129E mutation abrogates the phospholipid phosphatase activity but not the phosphoprotein phosphatase activity of PTEN) [Chia 2010]; malfunction (improperly regulated PTP activity has been implicated in a range of human diseases including leukemia, solid-tumor cancers, diabetes, and several autoimmune disorders) [Chen 2010]
Function in Homo sapiens: physiological function (protein tyrosine phosphatases are a large and important class of signaling enzymes that catalyze the dephosphorylation of phosphotyrosine in protein substrates. A number of PTPs are tumor-suppressor proteins. PEST is a wide-ranging and ubiquitously expressed signaling molecule, which is involved in the regulation of osteoclast activation, cell motility and adhesion, the immune response, and apoptosis) [Chen 2010]; GST pull-down experiment with pervanadate-treated, to increase and preserve tyrosine phosphorylation, RAW264.7 cell lysates with either GST alone, wild-type Lyp fused to GST (GST-Lyp), or the substrate-trapping fusion proteins GST-Lyp/C227S and GST-Lyp/D195A. Whereas no protein retained by GST or GST-Lyp is detectable, the GST-Lyp/C227S and GST-Lyp/D195A trapping mutants specifically bound SKAP-HOM, the failure to detect association of SKAP-HOM with wild-type Lyp indicates that the interaction between the Lyp trapping mutants and SKAP-HOM requires tyrosine phosphorylation [Yu 2011]; phosphatases interact only transiently with their substrates [Ferrari 2011]; physiological function (PTP1B-mediated dephosphorylation of Gab1 negatively affects its EGF-induced association with the phosphatase SHP2. The dissociation of this signaling complex is accompanied by a decrease of ERK MAP kinase phosphorylation and activation. PTP1B specifically interferes with SHP2 recruitment by Gab1 and with ERK1/2 activation) [Ferrari 2011]; the crystal structures of the tail-truncated SHP-1 and SHP-2 reveal an autoinhibitory conformation, regulatory mechanism, overview. Interactions between two SH2 domains and between the N-SH2 and the catalytic domains can be responsible for the stabilization of SHP-1 in the open, active conformation [Wang 2011]; physiological function (SHP-1 generally acts as a negative regulator in a variety of cellular signaling pathways) [Wang 2011]; physiological function (the enzyme is capable of rescuing the effects of v-Src toxicity) [Harris 2013]; physiological function (isoform TC48 inhibits proliferation and enhances sensitivity of K562 cells to STI571) [Mitra 2013]; physiological function (isoform PTP1B (PTPN1) regulates the insulin and leptin signalling pathway and is implicated in cancer and obesity/diabetes) [Bellomo 2014]; metabolism (PTP1B is a physiological regulator of insulin signaling) [Bakke 2015]; physiological function (Grb2 and GrpL are binding partners of the enzyme) [Tanase 2010]
Function in Homo sapiens: PTPepsilon D1 and D2 active site structures, overview [Lountos 2018]; physiological function (the reversible phosphorylation of tyrosine residues in proteins, which depends on the balanced coordination between a multitude of protein tyrosine kinases (PTKs) and protein tyrosine phosphatases (PTPs), is an essential step in many cellular signaling pathways. Classical type I cysteine-based PTPs include both receptor and nonreceptor forms that catalyze the removal of the phosphate moiety from a targeted pTyr residue. The enzyme plays a positive role in the survival of human breast cancer cells) [Lountos 2018]; unlike the catalytic domain of SHP-1 (SHP-1cat), full-length SHP-1 is a multi-domain enzyme that contains two Src-homology 2 (SH2) domains in addition to its PTP domain [Bishop 2016]; physiological function (in human cells, enzyme SHP-1's phosphatase activity is regulated through an autoinhibitory interaction between its catalytic PTP domain and one of its SH2 domains, in the autoinhibited state of SHP-1, the amino-terminal SH2 domain blocks the PTP-domain's active site) [Bishop 2016]; evolution (receptor protein tyrosine phosphatases (PTPRs) are a family of cell surface receptor proteins that antagonize tyrosine kinase signaling) [Srinivasan 2016]; physiological function (the primary catalytic activity involves the hydrolysis of a phosphomonoester bond (C-O-P) with high catalytic efficiency, while the secondary activity is the hydrolysis of a glycosidic bond (C-O-C) with poorer catalytic efficiency. This enzyme also displays substrate promiscuity by hydrolyzing diester bonds while being highly discriminative for its monoester substrates. Additional distinct sugar hydrolase and diesterase activity for the phosphatase domain of PTPRdelta and its homologue PTPRomega) [Srinivasan 2016]; physiological function (the primary catalytic activity involves the hydrolysis of a phosphomonoester bond (C-O-P) with high catalytic efficiency, while the secondary activity is the hydrolysis of a glycosidic bond (C-O-C) with poorer catalytic efficiency. This enzyme also displays substrate promiscuity by hydrolyzing diester bonds while being highly discriminative for its monoester substrates. Additional distinct sugar hydrolase and diesterase activity for the phosphatase domain of PTPRdelta and its homologue PTPRomega. PTPRdelta is known to be involved in the guidance and termination of motor neurons during embryonic development, PTPRdelta is essential for the organization of neural circuits) [Srinivasan 2016]
Function in Homo sapiens: malfunction (enzyme HD-PTP depletion causes a striking accumulation of tubulo-vesicular endosomal compartments that contain a build-up of ubiquitin-protein conjugates and reduces sorting of EGFR to the endosomal lumen) [Tabernero 2018]; metabolism (analysis of multivesicular body (MVB) sorting, involving the enzyme, of internalised membrane proteins that have entered the early endosome, overview. The multivesicular body is an intermediate compartment en route to the degradative milieu of the lysosome) [Tabernero 2018]; in HD-PTP, the PRR is particularly extensive and is followed by a PTP domain and a PEST region. The PTP domain has no readily observable catalytic activity towards model PTPase substrates, but displays PTPase activity towards FYN kinase [Tabernero 2018]; physiological function (role of His domain protein tyrosine phosphatase/PTPN23 (HD-PTP) and ESCRTs (endosomal sorting complexes required for transport) in sorting activated epidermal growth factor receptor to the multivesicular body, interactions involving HD-PTP and ESCRTs. HD-PTP acts selectively at the endosome and is essential for the forward movement of epidermal growth factor receptor (EGFR) from the early endosome towards the lysosome. HD-PTP binds the EGFR adaptor Grb2, via the proline-rich region (PRR). The importance of HD-PTP for MVB sorting is highlighted by its necessity for the down-regulation of platelet-derived growth factor receptor and alpha5beta1 integrin, as well as MHC (major histocompatibility complex) class I targeted by the K3 ubiquitin ligase of Karposi's sarcoma-associated herpes virus. Consistent with a role in receptor downregulation, HD-PTP is a tumour suppressor and HD-PTP haploinsufficiency is linked to a poor clinical prognosis. HD-PTP works closely with ESCRT-0, and indeed is essential for releasing EGFR from ESCRT-0 and allowing it to engage ESCRT-III. The ESCRT-0 subunit STAM2 binds directly to HD-PTP at two sites. HD-PTP forms an open console on which ESCRTs can shuffle via competitive interactions. STAM2, SARA and endofin can potentially modulate the multivesicular body (MVB) sorting of multiple receptors by preventing HD-PTP from binding to CHMP4B. Meanwhile, their regulated release can conceivably leave an opened binding pocket into which the CHMP4B C-terminal peptide is then accepted. This binding switch may explain how HD-PTP moves EGFR from ESCRT-0 towards ESCRT-III. Potential mechanism for EGFR sorting to the MVB, overview) [Tabernero 2018]
Function in Homo sapiens: physiological function (protein tyrosine phosphatase 1B is a negative regulator of insulin signaling) [Hjortness 2018]; evolution (the enzyme is a member of the PTP superfamily. The Trp residue is highly conserved in the PTP family and is one of the residues in the flexible loop that bears the general acid) [Hengge 2015]; evolution (the enzyme is a member of the PTP superfamily. The Trp residue, W179 in PTP1B, is highly conserved in the PTP family and is one of the residues in the flexible loop that bears the general acid) [Hengge 2015]; phosphatases do not alter the transition state for phosphoryl transfer [Hengge 2015]; phosphatases do not alter the transition state for phosphoryl transfer. Active site structure and WPD loop analysis. Slowlier loop dynamics in PTP1B may reflect its key physiological roles in which turnover rates must meet the requirements of other activities in the cell [Hengge 2015]; physiological function (the phosphatase PTP1B is a key regulator of insulin and leptin signaling) [Korntner 2018]; evolution (protein tyrosine phosphatases share a common catalytic mechanism that utilizes a highly reactive nucleophilic Cys residue) [Ge 2016]; physiological function (the insulinoma associated protein tyrosine phosphatase 2 (IA-2) is one of the immunodominant autoantigens involved in the autoimmune attack to the beta-cell in type 1 diabetes mellitus) [Guerra 2016]; evolution (protein tyrosine phosphatase 1B (PTP1B) belongs to class I of the cysteine-based protein tyrosine phosphatases) [Ottana 2017]; malfunction (phosphorylation of PTPN12 at Ser19 by CDK2 impairs recruitment of the serine/threonine-protein kinase 1 (PAK1) to HER2, resulting in the blockade of the HER2-pY1196-PAK1-T423 signaling pathway, thus increases tumor cell motility. Decreased PTPN12 protein level is associated with poor prognosis of several types of cancers. Phosphorylation of Ser19 by CDK2 specifically increases EGF-induced HER2-pY1196 and PAK1-pT423 phosphorylation) [Li 2018]; metabolism (a CDK2-mediated phosphorylation-based substrate recognition mechanism of PTPN12 orchestrated signaling crosstalk between the oncogenic CDK2 and HER2 pathways) [Li 2018]; physiological function (the protein tyrosine phosphatase nonreceptor type 12 (PTPN12) is a multifunctional protein. A CDK2-mediated phosphorylation-based substrate recognition mechanism of PTPN12 orchestrated signaling crosstalk between the oncogenic CDK2 and HER2 pathways) [Li 2018]; a consensus sequence H/V-C-X5-R-S/T characterizes the active sites of PTPases [Hon 2017]
Function in Homo sapiens: evolution (osteoclastic protein tyrosine phosphatase (PTP-oc) belongs to the receptor PTP family) [Jiang 2015]; osteoclastic protein tyrosine phosphatase (PTP-oc) is a structurally unique transmembrane protein tyrosine phosphatase (PTP) that contains only a relatively small intracellular PTP catalytic domain, does not have an extracellular domain, and lacks a signal peptide proximal to the N-terminus [Jiang 2015]; physiological function (osteoclastic protein tyrosine phosphatase (PTP-oc) is an activator of osteoclast differentiation and activity) [Jiang 2015]; evolution (analysis of molecular basis of substrate specificity in the FERM-containing subfamily of nonreceptor PTPs, overview. These enzymes are characterized by the presence of an N-terminal FERM plasma-membrane-localization domain and a C-terminal catalytic domain) [Parker 2015]; determination of key interactions that likely determine both substrate recognition and the catalytic activity of the complex. e.g. an important interaction between H812 of the enzyme and a proline residue adjacent to the phosphotyrosine of the peptide substrate, which results in an atypical conformation of the C-terminal part of the peptide substrate. If the proline is replaced by valine, the atypical conformation is lost. Residues H812 and D811 of PTPN3 are not required to regulate Eps15-dependent EGFR signaling in cultured cells [Parker 2015]; physiological function (protein tyrosine phosphatases (PTPs) play critical roles in cell signaling pathways. Together with the protein kinases, they control the balance of phosphorylated species, enabling specific and varied signaling responses) [Parker 2015]; evolution (protein tyrosine phosphatase N3 (PTPN3/PTPH1) belongs to a subfamily of five PTPs that contain an N-terminal 4.1 protein, ezrin, radixin, and moesin (FERM) plasma membrane-localization domain and a C-terminal catalytic domain. PTPs in this subfamily can be further divided into two types based on the presence of a PDZ domain) [Chen 2015]; a conserved aspartic acid, which functions as a general acid for nucleophilic attack on the substrate in the first step of catalysis, must appear in the WPD loop among active PTPs [Chen 2015]; a conserved aspartic acid, which functions as a general acid for nucleophilic attack on the substrate in the first step of catalysis, must appear in the WPD loop among active PTPs, except for enzyme PTPN21, this critical residue in PTPN21 is substituted with a glutamic acid, thus resulting in a WPE loop instead. The WPE loop is a key region responsible for the catalytic inertness of PTPN21 [Chen 2015]
Function in Homo sapiens: specific recognition of Eps15 by enzyme PTPN3 and members in the FERM domain-containing PTP subfamily comprising PTPN4, N13, N14, and N21, overview. Pro850 of Eps15 and His812 of PTPN3 plays a central role in substrate specificity. E811 in WPE loop is unfavorable to act as a general acid during dephosphorylation. Identification of residues responsible for substrate specificity in the subfamily, overview. Critical role of the additional residue Tyr676 of PTPN3, which is replaced by Ile939 in PTPN14, in recognition of tyrosine phosphorylated Eps15. The WPD loop necessary for catalysis is present in all members but not PTPN21. A conserved aspartic acid, which functions as a general acid for nucleophilic attack on the substrate in the first step of catalysis, must appear in the WPD loop among active PTPs. Superposition of the N3PTP D811A/C842SEps15846-854 complex structure with other known PTP phosphopeptide structures. Residues H812 and D811 in PTPN3 are essential for regulating Eps15-dependent EGFR/MAPK signaling In vivo [Chen 2015]
Expression in Homo sapiens: up-regulated (guggulsterone, a farnesoid X receptor antagonist, induces the expression of both the protein and mRNA for tyrosine protein phosphatase SHP-1, which is not due to demethylation of the SHP-1 promoter previously implicated in the epigenetic silencing of SHP-1. Induction of SHP-1 leads to inhibition of activation of protein tyrosine kinases Janus-activated kinase 2 and c-Src, and of subsequent activation of STAT3, overview) [Ahn 2008]

References:
[Roome 1988] Roome, J.; O'Hare, T.; Pilch, P.F.; Brautigan, D.L. Protein phosphotyrosine phosphatase purified from the particulate fraction of human placenta dephosphorylates insulin and growth-factor receptors (1988), Biochem. J., 256, 493-500.
[Tonks 1988b] Tonks, N.K.; Diltz, C.D.; Fischer, E.H. Purification of the major protein-tyrosine-phosphatases of human placenta (1988), J. Biol. Chem., 263, 6722-6730.
[Waheed 1988] Waheed, A.; Laidler, P.M.; Wo, Y.Y.P.; Van Etten, R.L. Purification and physicochemical characterization of a human placental acid phosphatase possessing phosphotyrosyl protein phosphatase activity (1988), Biochemistry, 27, 4265-4273.
[Pei 1993] Pei, D.; Neel, B.G.; Walsh, C.T. Overexpression, purification, and characterization of SHPTPa, a src homology 2-containing protein-tyrosine-phosphatase (1993), Proc. Natl. Acad. Sci. USA, 90, 1092-1096.
[Raugei 2002] Raugei, G.; Ramponi, G.; Chiarugi, P. Low molecular weight protein tyrosine phosphatases: small, but smart (2002), Cell. Mol. Life Sci., 59, 941-949.
[Qi 2002] Qi, Y.; Zhao, R.; Cao, H.; Sui, X.; Krantz, S.B.; Zhao, Z.J. Purification and characterization of protein tyrosine phosphatase PTP-MEG2 (2002), J. Cell. Biochem., 86, 79-89.
[Welte 2005] Welte, S.; Baringhaus, K.H.; Schmider, W.; Mueller, G.; Petry, S.; Tennagels, N. 6,8-Difluoro-4-methylumbiliferyl phosphate: a fluorogenic substrate for protein tyrosine phosphatases (2005), Anal. Biochem., 338, 32-38.
[Zhang 2008c] Zhang, X.Y.; Bishop, A.C. Engineered inhibitor sensitivity in the WPD loop of a protein tyrosine phosphatase (2008), Biochemistry, 47, 4491-4500.
[Forghieri 2009] Forghieri, M.; Laggner, C.; Paoli, P.; Langer, T.; Manao, G.; Camici, G.; Bondioli, L.; Prati, F.; Costantino, L. Synthesis, activity and molecular modeling of a new series of chromones as low molecular weight protein tyrosine phosphatase inhibitors (2009), Bioorg. Med. Chem., 17, 2658-2672.
[Ahn 2008] Ahn, K.S.; Sethi, G.; Sung, B.; Goel, A.; Ralhan, R.; Aggarwal, B.B. Guggulsterone, a farnesoid X receptor antagonist, inhibits constitutive and inducible STAT3 activation through induction of a protein tyrosine phosphatase SHP-1 (2008), Cancer Res., 68, 4406-4415.
[Brandao 2010] Brandao, T.A.; Hengge, A.C.; Johnson, S.J. Insights into the reaction of protein tyrosine phosphatase 1B. Crystal structures for transition-state analogs of both catalytic steps (2010), J. Biol. Chem., 285, 15874-15883.
[Fang 2008] Fang, L.; Zhang, H.; Cui, W.; Ji, M. Studies of the mechanism of selectivity of protein tyrosine phosphatase 1B (PTP1B) bidentate inhibitors using molecular dynamics simulations and free energy calculations (2008), J. Chem. Inf. Model., 48, 2030-2041.
[Xi 2008] Xi, G.; Shen, X.; Clemmons, D.R. p66shc negatively regulates insulin-like growth factor I signal transduction via inhibition of p52shc binding to Src homology 2 domain-containing protein tyrosine phosphatase substrate-1 leading to impaired growth factor receptor-bound protein-2 membrane (2008), Mol. Endocrinol., 22, 2162-2175.
[Bae 2009] Bae, D.; Camilli, T.C.; Chun, G.; Lal, M.; Wright, K.; OBrien, T.J.; Patierno, S.R.; Ceryak, S. Bypass of hexavalent chromium-induced growth arrest by a protein tyrosine phosphatase inhibitor: enhanced survival and mutagenesis (2009), Mutat. Res., 660, 40-46.
[Rodriguez-Ubreva 2010] Rodriguez-Ubreva, F.J.; Cariaga-Martinez, A.E.; Cortes, M.A.; Romero-De Pablos, M.; Ropero, S.; Lopez-Ruiz, P.; Colas, B. Knockdown of protein tyrosine phosphatase SHP-1 inhibits G1/S progression in prostate cancer cells through the regulation of components of the cell-cycle machinery (2010), Oncogene, 29, 345-355.
[Wang 2010] Wang, V.; Davis, D.A.; Veeranna, R.P.; Haque, M.; Yarchoan, R. Characterization of the activation of protein tyrosine phosphatase, receptor-type, Z polypeptide 1 (PTPRZ1) by hypoxia inducible factor-2 alpha (2010), PLoS ONE, 5, e9641.
[Zhao 2010] Zhao, Y.; Zhang, X.; Guda, K.; Lawrence, E.; Sun, Q.; Watanabe, T.; Iwakura, Y.; Asano, M.; Wei, L.; Yang, Z.; Zheng, W.; Dawson, D.; Willis, J.; Markowitz, S.D.; Satake, M.; Wang, Z. Identification and functional characterization of paxillin as a target of protein tyrosine phosphatase receptor T (2010), Proc. Natl. Acad. Sci. USA, 107, 2592-2597.
[Ren 2011] Ren, L.; Chen, X.; Luechapanichkul, R.; Selner, N.G.; Meyer, T.M.; Wavreille, A.S.; Chan, R.; Iorio, C.; Zhou, X.; Neel, B.G.; Pei, D. Substrate specificity of protein tyrosine phosphatases 1B, RPTPalpha, SHP-1, and SHP-2 (2011), Biochemistry, 50, 2339-2356.
[Chia 2010] Chia, J.Y.; Gajewski, J.E.; Xiao, Y.; Zhu, H.J.; Cheng, H.C. Unique biochemical properties of the protein tyrosine phosphatase activity of PTEN-demonstration of different active site structural requirements for phosphopeptide and phospholipid phosphatase activities of PTEN (2010), Biochim. Biophys. Acta, 1804, 1785-1795.
[Chen 2010] Chen, V.L.; Bishop, A.C. Chemical rescue of protein tyrosine phosphatase activity (2010), Chem. Commun. (Camb. ), 46, 637-639.
[Yu 2011] Yu, X.; Chen, M.; Zhang, S.; Yu, Z.H.; Sun, J.P.; Wang, L.; Liu, S.; Imasaki, T.; Takagi, Y.; Zhang, Z.Y. Substrate specificity of lymphoid-specific tyrosine phosphatase (Lyp) and identification of Src kinase-associated protein of 55 kDa homolog (SKAP-HOM) as a Lyp substrate (2011), J. Biol. Chem., 286, 30526-30534.
[Ferrari 2011] Ferrari, E.; Tinti, M.; Costa, S.; Corallino, S.; Nardozza, A.P.; Chatraryamontri, A.; Ceol, A.; Cesareni, G.; Castagnoli, L. Identification of new substrates of the protein-tyrosine phosphatase PTP1B by Bayesian integration of proteome evidence (2011), J. Biol. Chem., 286, 4173-4185.
[Wang 2011] Wang, W.; Liu, L.; Song, X.; Mo, Y.; Komma, C.; Bellamy, H.D.; Zhao, Z.J.; Zhou, G.W. Crystal structure of human protein tyrosine phosphatase SHP-1 in the open conformation (2011), J. Cell. Biochem., 112, 2062-2071.
[Harris 2013] Harris, L.K.; Frumm, S.M.; Bishop, A.C. A general assay for monitoring the activities of protein tyrosine phosphatases in living eukaryotic cells (2013), Anal. Biochem., 435, 99-105.
[Mitra 2013] Mitra, A.; Sasikumar, K.; Parthasaradhi, B.V.; Radha, V. The tyrosine phosphatase TC48 interacts with and inactivates the oncogenic fusion protein BCR-Abl but not cellular Abl (2013), Biochim. Biophys. Acta, 1832, 275-284.
[Bellomo 2014] Bellomo, E.; Massarotti, A.; Hogstrand, C.; Maret, W. Zinc ions modulate protein tyrosine phosphatase 1B activity (2014), Metallomics, 6, 1229-1239.
[Bakke 2015] Bakke, J.; Haj, F.G. Protein-tyrosine phosphatase 1B substrates and metabolic regulation (2015), Semin. Cell Dev. Biol., 37, 58-65.
[Tanase 2010] Tanase, C.A. Histidine domain-protein tyrosine phosphatase interacts with Grb2 and GrpL (2010), PLoS ONE, 5, e14339.
[Lountos 2018] Lountos, G.; Kurussi, S.; Zhao, B.; Dyas, B.; Burke, T.J.; Ulrich, R.; Waugh, D. High-resolution crystal structures of the D1 and D2 domains of protein tyrosine phosphatase epsilon for structure-based drug design (2018), Acta Crystallogr. Sect. D, 74, 1015-1026 .
[Bishop 2016] Bishop, A.C. A missense methionine mutation augments catalytic activity but reduces thermal stability in two protein tyrosine phosphatases (2016), Biochem. Biophys. Res. Commun., 481, 153-158 .
[Srinivasan 2016] Srinivasan, B.; Marks, H.; Mitra, S.; Smalley, D.M.; Skolnick, J. Catalytic and substrate promiscuity distinct multiple chemistries catalysed by the phosphatase domain of receptor protein tyrosine phosphatase (2016), Biochem. J., 473, 2165-2177 .
[Tabernero 2018] Tabernero, L.; Woodman, P. Dissecting the role of His domain protein tyrosine phosphatase/PTPN23 and ESCRTs in sorting activated epidermal growth factor receptor to the multivesicular body (2018), Biochem. Soc. Trans., 46, 1037-1046 .
[Hjortness 2018] Hjortness, M.; Riccardi, L.; Hongdusit, A.; Ruppe, A.; Zhao, M.; Kim, E.; Zwart, P.; Sankaran, B.; Arthanari, H.; Sousa, M.; De Vivo, M.; Fox, J. Abietane-type diterpenoids inhibit protein tyrosine phosphatases by stabilizing an inactive enzyme conformation (2018), Biochemistry, 57, 5886-5896 .
[Hengge 2015] Hengge, A.C. Kinetic isotope effects in the characterization of catalysis by protein tyrosine phosphatases (2015), Biochim. Biophys. Acta, 1854, 1768-1775 .
[Korntner 2018] Korntner, S.; Pomorski, A.; Krezel, A.; Bishop, A.C. Optimized allosteric inhibition of engineered protein tyrosine phosphatases with an expanded palette of biarsenical small molecules (2018), Bioorg. Med. Chem., 26, 2610-2620 .
[Ge 2016] Ge, L.; Li, K.S.; Li, M.M.; Xiao, P.; Hou, X.B.; Chen, X.; Liu, H.D.; Lin, A.; Yu, X.; Ren, G.J.; Fang, H.; Sun, J.P. Identification of a benzo imidazole thiazole derivative as the specific irreversible inhibitor of protein tyrosine phosphatase (2016), Bioorg. Med. Chem. Lett., 26, 4795-4798 .
[Guerra 2016] Guerra, L.L.; Faccinetti, N.I.; Trabucchi, A.; Rovitto, B.D.; Sabljic, A.V.; Poskus, E.; Iacono, R.F.; Valdez, S.N. Novel prokaryotic expression of thioredoxin-fused insulinoma associated protein tyrosine phosphatase 2 (IA-2), its characterization and immunodiagnostic application (2016), BMC Biotechnol., 16, 84 .
[Ottana 2017] Ottana, R.; Paoli, P.; Nass, A.; Lori, G.; Cardile, V.; Adornato, I.; Rotondo, A.; Graziano, A.C.E.; Wolber, G.; Maccari, R. Discovery of 4-[(5-arylidene-4-oxothiazolidin-3-yl)methyl]benzoic acid derivatives active as novel potent allosteric inhibitors of protein tyrosine phosphatase 1B in silico studies and in vitro evaluation as insulinomimetic and anti-inflammatory agents (2017), Eur. J. Med. Chem., 127, 840-858 .
[Li 2018] Li, H.; Yang, D.; Ning, S.; Xu, Y.; Yang, F.; Yin, R.; Feng, T.; Han, S.; Guo, L.; Zhang, P.; Qu, W.; Guo, R.; Song, C.; Xiao, P.; Zhou, C.; Xu, Z.; Sun, J.P.; Yu, X. Switching of the substrate specificity of protein tyrosine phosphatase N12 by cyclin-dependent kinase 2 phosphorylation orchestrating 2 oncogenic pathways (2018), FASEB J., 32, 73-82 .
[Hon 2017] Hon, J.; Hwang, M.S.; Charnetzki, M.A.; Rashed, I.J.; Brady, P.B.; Quillin, S.; Makinen, M.W. Kinetic characterization of the inhibition of protein tyrosine phosphatase-1B by vanadyl (VO2+) chelates (2017), J. Biol. Inorg. Chem., 22, 1267-1279 .
[Jiang 2015] Jiang, H.; Sui, Y.; Cui, Y.; Lin, P.; Li, W.; Xing, S.; Wang, D.; Hu, M.; Fu, X. Expression, purification, and characterization of human osteoclastic protein-tyrosine phosphatase catalytic domain in Escherichia coli (2015), Protein Expr. Purif., 107, 7-12 .
[Parker 2015] Parker, E.J. The molecular basis for the substrate specificity of protein tyrosine phosphatase PTPN3 (2015), Structure, 23, 608-609 .
[Chen 2015] Chen, K.E.; Li, M.Y.; Chou, C.C.; Ho, M.R.; Chen, G.C.; Meng, T.C.; Wang, A.H. Substrate specificity and plasticity of FERM-containing protein tyrosine phosphatases (2015), Structure, 23, 653-664 .